# Ephb1 (Eph receptor B1)

Organism: Rattus norvegicus
Source: PhosphoSitePlus regulatory sites

Modified sites with a known effect (1):
- Y594 phosphorylation: GSPGMKIyIDPFTYE | domain EphA2_TM | function: molecular association, regulation | protein binding: NCK1 (induced) | PMID 23181695

Protein type: EC 2.7.10.1; KINASE; Kinase, protein; Membrane protein, integral; Protein kinase, TK; Protein kinase, tyrosine (receptor)
UniProt: P09759
